# PROK1
Organism: Homo sapiens
Protein name: Prokineticin-1

Receptors in cell-cell communication lists:
- PROKR1 (Prokineticin receptor 1): listed by Baccin 2019 (via LIANA), CellChatDB (via LIANA), CellChatDB v2, CellPhoneDB (via LIANA), CellPhoneDB v5, CellTalkDB, Cellinker (via LIANA), ConnectomeDB2025, EMBRACE (via LIANA), Guide to Pharmacology (via LIANA), HPMR (via LIANA), LIANA consensus, LRdb, NicheNet v1, NicheNet v2, OmniPath ligrecextra, Pavlicev 2017, Ramilowski 2015, connectomeDB2020, iTALK; PROK signalling; secreted signaling; Signaling by Prokineticin; ligand-receptor; secreted ligand; literature supported; stimulation; PMID 24496457, 11886876, 12054613, 15772293
- PROKR2 (Prokineticin receptor 2): listed by Baccin 2019 (via LIANA), CellChatDB (via LIANA), CellChatDB v2, CellPhoneDB (via LIANA), CellPhoneDB v5, CellTalkDB, Cellinker (via LIANA), ConnectomeDB2025, EMBRACE (via LIANA), Guide to Pharmacology (via LIANA), HPMR (via LIANA), LIANA consensus, LRdb, NicheNet v1, NicheNet v2, OmniPath ligrecextra, Pavlicev 2017, Ramilowski 2015, connectomeDB2020, iTALK; PROK signalling; secreted signaling; Signaling by Prokineticin; ligand-receptor; secreted ligand; literature supported; stimulation; PMID 24496457, 12054613, 11886876, 15772293
- ADRA1A (Alpha-1A adrenergic receptor): listed by NicheNet v1; predicted
- ADRA1B (Alpha-1B adrenergic receptor): listed by NicheNet v1; predicted
- ADRA1D (Alpha-1D adrenergic receptor): listed by NicheNet v1; predicted
- AGTR1 (Type-1 angiotensin II receptor): listed by NicheNet v1; predicted
- AVPR1A (Vasopressin V1a receptor): listed by NicheNet v1; predicted
- AVPR1B (Vasopressin V1b receptor): listed by NicheNet v1; predicted
- BDKRB1 (B1 bradykinin receptor): listed by NicheNet v1; predicted
- BDKRB2 (B2 bradykinin receptor): listed by NicheNet v1; predicted
- CASR (Extracellular calcium-sensing receptor): listed by NicheNet v1; predicted
- CCKAR (Cholecystokinin receptor type A): listed by NicheNet v1; predicted
- CCKBR (Gastrin/cholecystokinin type B receptor): listed by NicheNet v1; predicted
- CHRM1 (Muscarinic acetylcholine receptor M1): listed by NicheNet v1; predicted
- CHRM3 (Muscarinic acetylcholine receptor M3): listed by NicheNet v1; predicted
- CHRM5 (Muscarinic acetylcholine receptor M5): listed by NicheNet v1; predicted
- CYSLTR1 (Cysteinyl leukotriene receptor 1): listed by NicheNet v1; predicted
- CYSLTR2 (Cysteinyl leukotriene receptor 2): listed by NicheNet v1; predicted
- EDNRA (Endothelin-1 receptor): listed by NicheNet v1; predicted
- EDNRB (Endothelin receptor type B): listed by NicheNet v1; predicted
- F2R (Proteinase-activated receptor 1): listed by NicheNet v1; predicted
- F2RL1 (Proteinase-activated receptor 2): listed by NicheNet v1; predicted
- F2RL2 (Proteinase-activated receptor 3): listed by NicheNet v1; predicted
- F2RL3 (Proteinase-activated receptor 4): listed by NicheNet v1; predicted
- FFAR1 (Free fatty acid receptor 1): listed by NicheNet v1; predicted
- FFAR2 (Free fatty acid receptor 2): listed by NicheNet v1; predicted
- FFAR3 (Free fatty acid receptor 3): listed by NicheNet v1; predicted
- FPR2 (N-formyl peptide receptor 2): listed by NicheNet v1; predicted
- GCGR (Glucagon receptor): listed by NicheNet v1; predicted
- GHSR (Growth hormone secretagogue receptor type 1): listed by NicheNet v1; predicted
- GNRHR (Gonadotropin-releasing hormone receptor): listed by NicheNet v1; predicted
- GPR132 (Probable G protein-coupled receptor 132): listed by NicheNet v1; predicted
- GPR17 (Uracil nucleotide/cysteinyl leukotriene receptor): listed by NicheNet v1; predicted
- GPR4 (G protein-coupled receptor 4): listed by NicheNet v1; predicted
- GPR65 (G protein-coupled receptor 65): listed by NicheNet v1; predicted
- GPR68 (G protein-coupled receptor 68): listed by NicheNet v1; predicted
- GPRC6A (G protein-coupled receptor family C group 6 member A): listed by NicheNet v1; predicted
- GRM1 (Metabotropic glutamate receptor 1): listed by NicheNet v1; predicted
- GRM5 (Metabotropic glutamate receptor 5): listed by NicheNet v1; predicted
- GRPR (Gastrin-releasing peptide receptor): listed by NicheNet v1; predicted
- HCRTR1 (Orexin/Hypocretin receptor type 1): listed by NicheNet v1; predicted
- HCRTR2 (Orexin receptor type 2): listed by NicheNet v1; predicted
- HRH1 (Histamine H1 receptor): listed by NicheNet v1; predicted
- HTR2A (5-hydroxytryptamine receptor 2A): listed by NicheNet v1; predicted
- HTR2B (5-hydroxytryptamine receptor 2B): listed by NicheNet v1; predicted
- HTR2C (5-hydroxytryptamine receptor 2C): listed by NicheNet v1; predicted
- KISS1R (KiSS-1 receptor): listed by NicheNet v1; predicted
- LPAR1 (Lysophosphatidic acid receptor 1): listed by NicheNet v1; predicted
- LPAR2 (Lysophosphatidic acid receptor 2): listed by NicheNet v1; predicted
- LPAR3 (Lysophosphatidic acid receptor 3): listed by NicheNet v1; predicted
- LPAR4 (Lysophosphatidic acid receptor 4): listed by NicheNet v1; predicted
- LPAR5 (Lysophosphatidic acid receptor 5): listed by NicheNet v1; predicted
- LPAR6 (Lysophosphatidic acid receptor 6): listed by NicheNet v1; predicted
- LTB4R (Leukotriene B4 receptor 1): listed by NicheNet v1; predicted
- LTB4R2 (Leukotriene B4 receptor 2): listed by NicheNet v1; predicted
- MCHR1 (Melanin-concentrating hormone receptor 1): listed by NicheNet v1; predicted
- NMBR (Neuromedin-B receptor): listed by NicheNet v1; predicted
- NMUR1 (Neuromedin-U receptor 1): listed by NicheNet v1; predicted
- NMUR2 (Neuromedin-U receptor 2): listed by NicheNet v1; predicted
- NPFFR1 (Neuropeptide FF receptor 1): listed by NicheNet v1; predicted
- NPFFR2 (Neuropeptide FF receptor 2): listed by NicheNet v1; predicted
- NPSR1 (Neuropeptide S receptor): listed by NicheNet v1; predicted
- NTSR1 (Neurotensin receptor type 1): listed by NicheNet v1; predicted
- NTSR2 (Neurotensin receptor type 2): listed by NicheNet v1; predicted
- OPN4 (Melanopsin): listed by NicheNet v1; predicted
- OXTR (Oxytocin receptor): listed by NicheNet v1; predicted
- P2RY1 (P2Y purinoceptor 1): listed by NicheNet v1; predicted
- P2RY10 (Putative P2Y purinoceptor 10): listed by NicheNet v1; predicted
- P2RY2 (P2Y purinoceptor 2): listed by NicheNet v1; predicted
- P2RY6 (P2Y purinoceptor 6): listed by NicheNet v1; predicted
- PTAFR (Platelet-activating factor receptor): listed by NicheNet v1; predicted
- PTGER1 (Prostaglandin E2 receptor EP1 subtype): listed by NicheNet v1; predicted
- PTGFR (Prostaglandin F2-alpha receptor): listed by NicheNet v1; predicted
- QRFPR (Pyroglutamylated RF-amide peptide receptor): listed by NicheNet v1; predicted
- TACR1 (Substance-P receptor): listed by NicheNet v1; predicted
- TACR2 (Substance-K receptor): listed by NicheNet v1; predicted
- TACR3 (Neuromedin-K receptor): listed by NicheNet v1; predicted
- TBXA2R (Thromboxane A2 receptor): listed by NicheNet v1; predicted
- TRHR (Thyrotropin-releasing hormone receptor): listed by NicheNet v1; predicted
- UTS2R (Urotensin-2 receptor): listed by NicheNet v1; predicted
- XCR1 (Chemokine XC receptor 1): listed by NicheNet v1; predicted